Activation, Nicotinic acetylcholine receptor leads to Impairment, Learning and memory
Key event relationship 1146, AOP-Wiki
Upstream event: Activation, Nicotinic acetylcholine receptor
Downstream event: Impairment, Learning and memory

Part of:
- Nicotinic acetylcholine receptor activation contributes to abnormal foraging and leads to colony death/failure 1 (AOP 77)
- Nicotinic acetylcholine receptor activation contributes to abnormal foraging and leads to colony loss/failure (AOP 87)
- Nicotinic acetylcholine receptor activation contributes to abnormal foraging and leads to colony loss/failure via abnormal role change within caste (AOP 88)
- Nicotinic acetylcholine receptor activation followed by desensitization contributes to abnormal foraging and directly leads to colony loss/failure (AOP 89)